Koduru2022 - Lactococcus lactis subsp. cremoris MG1363 (BioModels MODEL2210190011): Reactions with no subsystem
Organism: Lactococcus lactis
1 reaction and 1 gene.

reaction | equation | compartment | EC | gene rule | PMID
ATP maintainence | ATP + H2O → ADP + H + Phosphate | cytosol | 3.6.1.15 | COBRAProtein103 [LLMG_RS02330] | -